SPECC1L (sperm antigen with calponin homology and coiled-coil domains 1-like)
Signalling relations curated in SPIKE. Organism: Homo sapiens.

Interacts with: APC (Y2H) [PMID 20936779]; UBE2I (Y2H) [PMID 20936779]; RIPK3 (IP) [PMID 14743216]; MPRIP [PMID 14743216]; GLIS2 (Y2H) [PMID 17289029]